MNXR199692: reaction in the MetaNetX namespace

Reaction: a [protein] C-terminal L-alanine (MNXM1134023) + ATP (MNXM3) + an L-cysteinyl-[tRNACys] (MNXM90012) + H2O (WATER) = diphosphate (MNXM11) + a [protein] C-terminal L-alaninyl-L-cysteine (MNXM1562735) + a tRNACys (MNXM162355) + AMP (MNXM728294)
Not balanced or not checked.

The same reaction in each source database:
- MetaCyc RXN-22982: an L-cysteinyl-[tRNACys] + a [protein] C-terminal L-alanine + ATP + H2O => a tRNACys + a [protein] C-terminal L-alaninyl-L-cysteine + AMP + diphosphate + 2 H+
